Organism: Homo sapiens
Assembly: Homodimer

Components:
1. GRHL3 (Grainyhead-like protein 3 homolog, UniProt Q8TE85), 2 copies

Evidence: physical interaction evidence used in manual assertion (ECO:0000353); intact:EBI-73874340
References: PMID 12549979

Complex: Grainyhead-like transcription factor complex, GRHL3 variant
Complex Portal accession: CPX-2529

Transcription factor complex that determines the fate of epithelial cells, binding to cis-regulatory elements and controlling the expression of crucial genes during early embryonic development and tissue homeostasis. Appears to act as a central regulator that activates CDH1 (P12830) thus coordinating broader epithelial gene networks.

Gene Ontology: DNA-binding transcription activator activity, RNA polymerase II-specific (GO:0001228); sequence-specific double-stranded DNA binding (GO:1990837); RNA polymerase II transcription regulator complex (GO:0090575); positive regulation of transcription by RNA polymerase II (GO:0045944)